# arrestin domain-containing protein 2/3
KEGG ortholog K26229
Symbol: ARRDC2_3

## Functional classification
KEGG Orthology (KO) > Brite Hierarchies > Protein families: genetic information processing > Membrane trafficking
Membrane trafficking > Endosome - Lysosome transport > Endosomal sorting complexes required for transport (ESCRT) > ESCRT associated proteins

## Genes in model organisms
Homo sapiens (human): ARRDC2, ARRDC3
Mus musculus (house mouse): Arrdc3, Arrdc2
Drosophila melanogaster (fruit fly): CG1105, CG18745
Caenorhabditis elegans (nematode): arrd-6, arrd-17, arrd-7
Rattus norvegicus (rat): Arrdc2, Arrdc3
Danio rerio (zebrafish): arrdc2, arrdc3b, zgc:110353, zgc:110626, arrdc3a, si:dkey-172m14.1, si:ch211-130m23.2

## Cross-references
GO: 0031699

## References
Rauch S and Martin-Serrano J. Multiple interactions between the ESCRT machinery and arrestin-related proteins: implications for PPXY-dependent budding. J Virol 85:3546-56 (2011) doi:10.1128/JVI.02045-10
Nabhan JF et al. Arrestin domain-containing protein 3 recruits the NEDD4 E3 ligase to mediate ubiquitination of the beta2-adrenergic receptor. EMBO Rep 11:605-11 (2010) doi:10.1038/embor.2010.80
